One subsystem of iDPM21RW: Model of Dolosigranulum pigrum 83VPs KB5 (BioModels MODEL2012220003), a genome-scale metabolic model of Dolosigranulum pigrum: 94 reactions and 74 genes.

1. Acetylornithine deacetylase, EC 3.5.1.14, 3.5.1.16
   N2-Acetyl-L-ornithine + H2O -> Acetate + L Ornithine  (cytosol)
   Genes: WP_143333712.1

2. Adenylate kinase, EC 2.7.4.3
   AMP + ATP <-> 2 ADP  (cytosol)
   Genes: WP_004635009.1

3. AICART2, EC 6.3.4.23
   5-Amino-1-(5-Phospho-D-ribosyl)imidazole-4-carboxamide + ATP + Formate -> ADP + 5-Formamido-1-(5-phospho-D-ribosyl)imidazole-4-carboxamide + Phosphate  (cytosol)

4. IMP cyclohydrolase, EC 2.1.2.3, 3.5.4.10
   H2O + IMP <-> 5-Formamido-1-(5-phospho-D-ribosyl)imidazole-4-carboxamide  (cytosol)

5. 2-Oxogluterate dehydrogenase, EC 1.2.4.2, 1.8.1.4, 2.3.1.61, 1.2.1.52
   2-Oxoglutarate + Coenzyme A + Nicotinamide adenine dinucleotide -> CO2 + Nicotinamide adenine dinucleotide - reduced + Succinyl-CoA  (cytosol)
   Genes: WP_111950218.1

6. Homoserine O-succinyltransferase, EC 2.3.1.46
   L-Homoserine + Succinyl-CoA -> Coenzyme A + O-Succinyl-L-homoserine  (cytosol)
   Genes: WP_143333006.1

7. Arginine deiminase, EC 3.5.3.6
   L-Arginine + H2O -> L-Citrulline + Ammonium  (cytosol)
   Genes: WP_112778765.1

8. Ornithine carbamoyltransferase, EC 2.1.3.3
   Carbamoyl phosphate + Ornithine <-> L-Citrulline + H+ + Phosphate  (cytosol)
   Genes: WP_143333110.1

9. 2 Methylprop 2 enoyl CoA  2 Methylbut 2 enoyl CoA, EC 4.2.1.17
   H2O + Trans-2-Methylbut-2-enoyl-CoA <-> (S)-3-Hydroxy-2-methylbutyryl-CoA  (cytosol)

10. 3 hydroxyacyl CoA dehydrogenase  2 Methylacetoacetyl CoA, EC 1.1.1.178, 1.1.1.35
   Nicotinamide adenine dinucleotide + (S)-3-Hydroxy-2-methylbutyryl-CoA <-> H+ + Nicotinamide adenine dinucleotide - reduced + 2-Methyl-3-acetoacetyl-CoA  (cytosol)

11. 2-Methylacetyl-CoA thiolase, EC 2.3.1.9, 2.3.1.16
   Coenzyme A + 2-Methyl-3-acetoacetyl-CoA -> Acetyl-CoA + Propanoyl-CoA  (cytosol)
   Genes: WP_143333907.1

12. Acetyl-CoA C-acetyltransferase, EC 2.3.1.9
   2 Acetyl-CoA <-> Acetoacetyl-CoA + Coenzyme A  (cytosol)
   Genes: WP_143333054.1 or WP_143333907.1

13. Acetyl-CoA carboxylase, EC 6.4.1.2
   Acetyl-CoA + ATP + Bicarbonate -> ADP + H+ + Malonyl-CoA + Phosphate  (cytosol)
   Genes: WP_112779027.1 or WP_143333039.1 or (WP_112779027.1 and WP_143333038.1) or (WP_112779027.1 and WP_143333039.1) or (WP_112779026.1 and WP_112779027.1 and WP_143333039.1) or (WP_112779027.1 and WP_143333038.1 and WP_143333039.1)

14. N-acetylglutamate synthase, EC 2.3.1.1
   Acetyl-CoA + L-Glutamate -> N-Acetyl-L-glutamate + Coenzyme A + H+  (cytosol)

15. Serine O-acetyltransferase, EC 2.3.1.30
   Acetyl-CoA + L-Serine <-> O-Acetyl-L-serine + Coenzyme A  (cytosol)
   Genes: WP_077862601.1

16. Enolase, EC 4.2.1.11
   D-Glycerate 2-phosphate <-> H2O + Phosphoenolpyruvate  (cytosol)
   Genes: WP_004634487.1

17. 3-phosphoshikimate 1-carboxyvinyltransferase, EC 2.5.1.19
   Phosphoenolpyruvate + Shikimate 5-phosphate <-> 5-O-(1-Carboxyvinyl)-3-phosphoshikimate + Phosphate  (cytosol)

18. Chorismate synthase, EC 4.2.3.5
   5-O-(1-Carboxyvinyl)-3-phosphoshikimate -> Chorismate + Phosphate  (cytosol)

19. Chorismate mutase, EC 5.4.99.5
   Chorismate -> Prephenate  (cytosol)

20. Prephenate dehydratase, EC 4.2.1.51, 4.2.1.91
   H+ + Prephenate -> CO2 + H2O + Phenylpyruvate  (cytosol)

21. Phenylalanine transaminase, EC 2.6.1.42, 2.6.1.1, 2.6.1.57, 2.6.1.58, 2.6.1.5, 2.6.1.9
   2-Oxoglutarate + L-Phenylalanine <-> L-Glutamate + Phenylpyruvate  (cytosol)

22. Glutamyl-tRNA synthetase, EC 6.1.1.17, 6.1.1.24, 6.1.1.-
   ATP + L-Glutamate + TRNA (Glu) -> AMP + L-Glutamyl-tRNA(Glu) + Diphosphate  (cytosol)
   Genes: WP_143332999.1

23. Glutamyl-tRNA reductase, EC 1.2.1.70
   L-Glutamyl-tRNA(Glu) + H+ + Nicotinamide adenine dinucleotide phosphate - reduced -> L-Glutamate 1-semialdehyde + Nicotinamide adenine dinucleotide phosphate + TRNA (Glu)  (cytosol)

24. Glutamate-1-semialdehyde aminotransferase, EC 5.4.3.8
   L-Glutamate 1-semialdehyde <-> 5-Amino-4-oxopentanoate  (cytosol)

25. Porphobilinogen synthase, EC 4.2.1.24
   2 5-Amino-4-oxopentanoate -> H+ + 2 H2O + Porphobilinogen  (cytosol)

26. Hydroxymethylbilane synthase, EC 2.5.1.61, 4.3.1.8
   H2O + 4 Porphobilinogen -> Hydroxymethylbilane + 4 Ammonium  (cytosol)

27. Uroporphyrinogen-III synthase, EC 4.2.1.75
   Hydroxymethylbilane -> H2O + Uroporphyrinogen III  (cytosol)

28. Uroporphyrinogen decarboxylase (uroporphyrinogen III), EC 4.1.1.37
   4 H+ + Uroporphyrinogen III -> 4 CO2 + Coproporphyrinogen III  (cytosol)

29. Isoleucine transaminase, EC 2.6.1.42
   2-Oxoglutarate + L-Isoleucine <-> (S)-3-Methyl-2-oxopentanoate + L-Glutamate  (cytosol)
   Genes: WP_143333687.1

30. Leucine transaminase, EC 2.6.1.42, 2.6.1.67, 2.6.1.6
   2-Oxoglutarate + L-Leucine <-> 4-Methyl-2-oxopentanoate + L-Glutamate  (cytosol)
   Genes: WP_143333687.1

31. Valine transaminase, EC 2.6.1.42, 2.6.1.6
   2-Oxoglutarate + L-Valine <-> 3-Methyl-2-oxobutanoate + L-Glutamate  (cytosol)
   Genes: WP_143333687.1

32. 3-methyl-2-oxobutanoate hydroxymethyltransferase, EC 2.1.2.11
   3-Methyl-2-oxobutanoate + H2O + 5,10-Methylenetetrahydrofolate -> 2-Dehydropantoate + 5,6,7,8-Tetrahydrofolate  (cytosol)

33. 2-dehydropantoate 2-reductase, EC 1.1.1.169
   2-Dehydropantoate + H+ + Nicotinamide adenine dinucleotide phosphate - reduced -> Nicotinamide adenine dinucleotide phosphate + (R)-Pantoate  (cytosol)
   Genes: WP_112788615.1

34. Pantothenate synthase, EC 6.3.2.1
   Beta-Alanine + ATP + (R)-Pantoate -> AMP + H+ + (R)-Pantothenate + Diphosphate  (cytosol)

35. Glycine hydroxymethyltransferase, reversible, EC 2.1.2.1
   L-Serine + 5,6,7,8-Tetrahydrofolate <-> Glycine + H2O + 5,10-Methylenetetrahydrofolate  (cytosol)
   Genes: WP_143333505.1

36. Glycine Cleavage System, EC 1.8.1.4, 2.1.2.10, 1.4.4.2
   Glycine + Nicotinamide adenine dinucleotide + 5,6,7,8-Tetrahydrofolate -> CO2 + 5,10-Methylenetetrahydrofolate + Nicotinamide adenine dinucleotide - reduced + Ammonium  (cytosol)
   Genes: WP_077862299.1 or WP_111950707.1 or (WP_143333137.1 and WP_143333372.1 and WP_143333373.1 and WP_143333374.1) or (WP_111950707.1 and WP_143333137.1 and WP_143333372.1 and WP_143333373.1 and WP_143333374.1)

37. Phosphoribosylglycinamide synthase, EC 6.3.4.13
   ATP + Glycine + 5-Phospho-beta-D-ribosylamine <-> ADP + N1-(5-Phospho-D-ribosyl)glycinamide + H+ + Phosphate  (cytosol)

38. Pyruvate kinase, EC 2.7.1.40
   ADP + H+ + Phosphoenolpyruvate -> ATP + Pyruvate  (cytosol)
   Genes: WP_004635767.1

39. 1-deoxy-D-xylulose 5-phosphate synthase, EC 2.2.1.7
   Glyceraldehyde 3-phosphate + H+ + Pyruvate -> CO2 + 1-deoxy-D-xylulose 5-phosphate  (cytosol)

40. 1-deoxy-D-xylulose reductoisomerase, EC 1.1.1.267
   1-deoxy-D-xylulose 5-phosphate + H+ + Nicotinamide adenine dinucleotide phosphate - reduced -> 2-C-methyl-D-erythritol 4-phosphate + Nicotinamide adenine dinucleotide phosphate  (cytosol)

41. 2-C-methyl-D-erythritol 4-phosphate cytidylyltransferase, EC 2.7.7.60
   2-C-methyl-D-erythritol 4-phosphate + CTP + H+ -> 4-(cytidine 5'-diphospho)-2-C-methyl-D-erythritol + Diphosphate  (cytosol)

42. 4-(cytidine 5'-diphospho)-2-C-methyl-D-erythritol kinase, EC 2.7.1.148
   4-(cytidine 5'-diphospho)-2-C-methyl-D-erythritol + ATP -> 2-phospho-4-(cytidine 5'-diphospho)-2-C-methyl-D-erythritol + ADP + H+  (cytosol)

43. 2-C-methyl-D-erythritol 2,4-cyclodiphosphate synthase, EC 4.6.1.12
   2-phospho-4-(cytidine 5'-diphospho)-2-C-methyl-D-erythritol -> 2-C-methyl-D-erythritol 2,4-cyclodiphosphate + CMP  (cytosol)

44. L-lactate dehydrogenase, EC 1.1.1.27
   L-Lactate + Nicotinamide adenine dinucleotide <-> H+ + Nicotinamide adenine dinucleotide - reduced + Pyruvate  (cytosol)
   Genes: WP_004635074.1

45. Pyruvate dehydrogenase, EC 1.2.4.1, 1.2.1.-, 1.2.1.51, 2.3.1.12, 1.8.1.4
   Coenzyme A + Nicotinamide adenine dinucleotide + Pyruvate -> Acetyl-CoA + CO2 + Nicotinamide adenine dinucleotide - reduced  (cytosol)
   Genes: WP_143333137.1 or (WP_004635707.1 and WP_111950218.1 and WP_143333583.1) or (WP_004635706.1 and WP_004635707.1 and WP_111950218.1 and WP_143333583.1)

46. Ferrochelatase, EC 4.99.1.1
   Fe2+ + Protoporphyrin -> 2 H+ + Protoheme  (cytosol)

47. Fumarase, EC 4.2.1.2
   Fumarate + H2O <-> L-Malate  (cytosol)
   Genes: WP_143332983.1

48. Glycerol-3-phosphate dehydrogenase (NAD), EC 1.1.1.8, 1.1.1.94
   Glycerol 3-phosphate + Nicotinamide adenine dinucleotide <-> Dihydroxyacetone phosphate + H+ + Nicotinamide adenine dinucleotide - reduced  (cytosol)
   Genes: WP_112779403.1

49. Glycerol-3-phosphate dehydrogenase (NADP), EC 1.1.1.94
   Glycerol 3-phosphate + Nicotinamide adenine dinucleotide phosphate <-> Dihydroxyacetone phosphate + H+ + Nicotinamide adenine dinucleotide phosphate - reduced  (cytosol)
   Genes: WP_112779403.1

50. Triose-phosphate isomerase, EC 5.3.1.1
   Dihydroxyacetone phosphate <-> Glyceraldehyde 3-phosphate  (cytosol)
   Genes: WP_077863339.1 or WP_143333117.1

51. Glyceraldehyde-3-phosphate dehydrogenase, EC 1.2.1.59, 1.2.1.12
   Glyceraldehyde 3-phosphate + Nicotinamide adenine dinucleotide + Phosphate <-> 3-Phospho-D-glyceroyl phosphate + H+ + Nicotinamide adenine dinucleotide - reduced  (cytosol)
   Genes: WP_004634496.1

52. Phosphoglycerate kinase, EC 2.7.2.3
   3-Phospho-D-glycerate + ATP <-> 3-Phospho-D-glyceroyl phosphate + ADP  (cytosol)
   Genes: WP_077862160.1

53. Transaldolase, EC 2.2.1.2
   Glyceraldehyde 3-phosphate + Sedoheptulose 7-phosphate <-> D-Erythrose 4-phosphate + D-Fructose 6-phosphate  (cytosol)
   Genes: WP_112788900.1 or WP_143333124.1

54. Transketolase, EC 2.2.1.1
   D-Erythrose 4-phosphate + D-Xylulose 5-phosphate <-> D-Fructose 6-phosphate + Glyceraldehyde 3-phosphate  (cytosol)
   Genes: WP_143333540.1

55. Mannose-6-phosphate isomerase, EC 5.3.1.8
   D-Mannose 6-phosphate <-> D-Fructose 6-phosphate  (cytosol)
   Genes: WP_143333032.1

56. Glucose-1-phosphate adenylyltransferase, EC 2.7.7.27
   ATP + D-Glucose 1-phosphate + H+ -> ADPglucose + Diphosphate  (cytosol)
   Genes: WP_077862440.1 or WP_143333459.1

57. Glutamine phosphoribosyldiphosphate amidotransferase, EC 2.4.2.14
   L-Glutamine + H2O + 5-Phospho-alpha-D-ribose 1-diphosphate -> L-Glutamate + Diphosphate + 5-Phospho-beta-D-ribosylamine  (cytosol)

58. Hydroxypyruvate reductase (NADH), EC 1.1.1.81, 1.1.1.29, 1.1.1.26
   H+ + Hydroxypyruvate + Nicotinamide adenine dinucleotide - reduced -> (R)-Glycerate + Nicotinamide adenine dinucleotide  (cytosol)
   Genes: WP_143333018.1

59. Glycerate kinase, EC 2.7.1.31
   ATP + (R)-Glycerate -> 3-Phospho-D-glycerate + ADP + H+  (cytosol)
   Genes: WP_143333127.1

60. Phosphoglycerate mutase, EC 5.4.2.11, 5.4.2.1, 5.4.2.12
   D-Glycerate 2-phosphate <-> 3-Phospho-D-glycerate  (cytosol)
   Genes: WP_111949258.1

61. IMP dehydrogenase, EC 1.1.1.205
   H2O + IMP + Nicotinamide adenine dinucleotide -> H+ + Nicotinamide adenine dinucleotide - reduced + Xanthosine 5'-phosphate  (cytosol)
   Genes: WP_004635596.1

62. 5'-nucleotidase (XMP), EC 3.1.3.5
   H2O + Xanthosine 5'-phosphate -> Phosphate + Xanthosine  (cytosol)
   Genes: WP_143333026.1

63. Purine-nucleoside phosphorylase (Xanthosine), EC 2.4.2.1, 2.4.2.-
   Phosphate + Xanthosine <-> Alpha-D-Ribose 1-phosphate + Xanthine  (cytosol)
   Genes: WP_004636113.1

64. Xanthine phosphoribosyltransferase, EC 2.4.2.8, 2.4.2.22
   5-Phospho-alpha-D-ribose 1-diphosphate + Xanthine -> Diphosphate + Xanthosine 5'-phosphate  (cytosol)
   Genes: WP_004636939.1

65. Inositol 2-dehydrogenase, EC 1.1.1.18
   Myo-Inositol + Nicotinamide adenine dinucleotide -> H+ + Nicotinamide adenine dinucleotide - reduced + 2-Inosose  (cytosol)
   Genes: WP_143333912.1

66. Methionine synthase, EC 2.1.1.13
   5-Methyltetrahydrofolate + L-Homocysteine -> H+ + L-Methionine + 5,6,7,8-Tetrahydrofolate  (cytosol)
   Genes: WP_143333157.1

67. Methionine adenosyltransferase, EC 2.5.1.6
   ATP + H2O + L-Methionine -> S-Adenosyl-L-methionine + Phosphate + Diphosphate  (cytosol)
   Genes: WP_143333267.1

68. Methionine synthase, EC 2.1.1.13
   5-Methyltetrahydrofolate + L-Homocysteine -> L-Methionine + 5,6,7,8-Tetrahydrofolate  (cytosol)
   Genes: WP_143333157.1

69. Mevalonate kinase  atp, EC 2.7.1.36
   ATP + R Mevalonate -> ADP + H+ + R 5 Phosphomevalonate  (cytosol)
   Genes: WP_111973617.1

70. Phosphomevalonate kinase, EC 2.7.4.2
   ATP + R 5 Phosphomevalonate -> ADP + R 5 Diphosphomevalonate  (cytosol)
   Genes: WP_143333666.1

71. Diphosphomevalonate decarboxylase, EC 4.1.1.33
   ATP + R 5 Diphosphomevalonate -> ADP + CO2 + Isopentenyl diphosphate + Phosphate  (cytosol)
   Genes: WP_143333665.1

72. Dimethylallyltranstransferase, EC 2.5.1.1
   Dimethylallyl diphosphate + Isopentenyl diphosphate -> Geranyl diphosphate + Diphosphate  (cytosol)
   Genes: WP_143333481.1

73. Geranyltranstransferase, EC 2.5.1.10
   Geranyl diphosphate + Isopentenyl diphosphate -> Farnesyl diphosphate + Diphosphate  (cytosol)
   Genes: WP_143333481.1

74. Decaprenyl synthase, EC 2.5.1.91
   Farnesyl diphosphate + 7 Isopentenyl diphosphate -> 7 Diphosphate + All trans Decaprenyl diphosphate  (cytosol)

75. Octaprenyl pyrophosphate synthase, EC 2.5.1.90
   Farnesyl diphosphate + 5 Isopentenyl diphosphate -> All-trans-Octaprenyl diphosphate + 5 Diphosphate  (cytosol)

76. Isopentenyl-diphosphate D-isomerase, EC 5.3.3.2
   Isopentenyl diphosphate <-> Dimethylallyl diphosphate  (cytosol)
   Genes: WP_143332973.1 or WP_143333667.1

77. 6-phosphogluconolactonase, EC 3.1.1.31
   6-phospho-D-glucono-1,5-lactone + H2O -> 6-Phospho-D-gluconate + H+  (cytosol)
   Genes: WP_143333080.1

78. Phosphogluconate dehydrogenase, EC 1.1.1.351, 1.1.1.44
   6-Phospho-D-gluconate + Nicotinamide adenine dinucleotide phosphate -> CO2 + Nicotinamide adenine dinucleotide phosphate - reduced + D-Ribulose 5-phosphate  (cytosol)
   Genes: WP_143333478.1

79. Ribulose 5-phosphate 3-epimerase, EC 5.1.3.1
   D-Ribulose 5-phosphate <-> D-Xylulose 5-phosphate  (cytosol)
   Genes: WP_143333289.1

80. Phosphoglycolate phosphatase, EC 3.1.3.18
   2-Phosphoglycolate + H2O -> Glycolate + Phosphate  (cytosol)
   Genes: WP_143333608.1

81. Phosphoglucomutase, EC 5.4.2.5, 5.4.2.8, 5.4.2.2
   D-Glucose 1-phosphate <-> D-Glucose 6-phosphate  (cytosol)
   Genes: WP_004636952.1

82. Glucose-6-phosphate phosphatase, EC 3.1.3.58, 3.1.3.9
   D-Glucose 6-phosphate + H2O -> D-Glucose + Phosphate  (cytosol)
   Genes: WP_143333133.1

83. Hexokinase (D-glucose:ATP), EC 2.7.1.1, 2.7.1.2
   ATP + D-Glucose -> ADP + D-Glucose 6-phosphate + H+  (cytosol)
   Genes: WP_111949162.1 or WP_112767945.1 or WP_143333737.1

84. Phosphomannomutase, EC 5.4.2.8
   D-Mannose 1-phosphate <-> D-Mannose 6-phosphate  (cytosol)
   Genes: WP_143333311.1

85. Riboflavin kinase, EC 2.7.1.26
   ATP + Riboflavin -> ADP + FMN + H+  (cytosol)
   Genes: WP_111974643.1

86. FMN adenylyltransferase, EC 2.7.7.2
   ATP + FMN + H+ -> Flavin adenine dinucleotide oxidized + Diphosphate  (cytosol)
   Genes: WP_111974643.1

87. Shikimate kinase, EC 2.7.1.71
   ATP + Shikimate -> ADP + H+ + Shikimate 5-phosphate  (cytosol)

88. Sucrose hydrolyzing enzyme, EC 3.2.1.26, 3.2.1.48, 3.2.1.10, 3.2.1.20
   H2O + Sucrose -> D-Fructose + D-Glucose  (cytosol)
   Genes: WP_143333789.1 or WP_143333891.1

89. L-threonine deaminase, EC 4.3.1.19
   L-Threonine -> 2-Oxobutanoate + Ammonium  (cytosol)

90. Alpha,alpha-trehalase, EC 3.2.1.28
   H2O + Trehalose -> 2 D-Glucose  (cytosol)

91. Alcohol dehydrogenase  reverse rxn  acetaldehyde   ethanol, EC 1.1.1.71, 1.1.1.1
   Acetaldehyde + H+ + Nicotinamide adenine dinucleotide - reduced -> Ethanol + Nicotinamide adenine dinucleotide  (cytosol)
   Genes: WP_111952043.1

92. Alcohol dehydrogenase (ethanol), EC 1.1.1.71, 1.1.1.1
   Ethanol + Nicotinamide adenine dinucleotide <-> Acetaldehyde + H+ + Nicotinamide adenine dinucleotide - reduced  (cytosol)
   Genes: WP_111952043.1

93. L-asparaginase, EC 3.5.5.4, 3.5.1.38, 3.5.1.1
   L-Asparagine + H2O -> L-Aspartate + Ammonium  (cytosol)
   Genes: WP_112779495.1 or WP_143333900.1

94. Asparagine synthase (glutamine-hydrolysing), EC 6.3.5.4
   L-Aspartate + ATP + L-Glutamine + H2O -> AMP + L-Asparagine + L-Glutamate + H+ + Diphosphate  (cytosol)
   Genes: WP_143333465.1

Subsystem: Biosynthesis of secondary metabolites - Dolosigranulum pigrum